Natural Products and Their Multitargeted Approach to Treat Solid Cancer
The Role of Natural Products and Their Multitargeted Approach to Treat Solid Cancer. Naoshad Muhammad, et al. Cells. 2022 Jul;11(14):2209. PMC9318484, F3

Schematic representation of Ras/MAPK pathway. ERK, Extracellular signal-regulated kinase; GAP, GTPase-activating protein; PKC; Protein kinase C; PM, Phorbol 12-myristate 13-acetate; RSK, Ribosomal s6 kinase.

Automatic matches of the figure's words to Mus musculus gene names (unchecked): Grb2, ras, pma
